# Elongation factor G, mitochondrial (gene GFM1, UniProt Q96RP9, HMDBP08369, locus 3q25); also called EF-Gmt, Elongation factor G 1, mitochondrial, Elongation factor G1, hEFG1, mEF-G 1

Organism: Homo sapiens
EC: 3.6.5.-
Location: Mitochondrion
General function: Involved in GTPase activity
Specific function: Mitochondrial GTPase that plays a central role in protein elongation by promoting the GTP-dependent translocation of the nascent protein chain from the A-site to the P-site of the ribosome. Does not mediate the disassembly of ribosomes from messenger RNA at the termination of mitochondrial protein biosynthesis
Domains: GTP_EFTU (PF00009), GTP_EFTU_D2 (PF03144), EFG_C (PF00679), EFG_IV (PF03764)

## Associated metabolites
Guanosine triphosphate; Guanosine diphosphate; Phosphate; Water

## Gene Ontology
Component: cell part; intracellular
Function: pyrophosphatase activity; translation elongation factor activity; translation factor activity, nucleic acid binding; gtpase activity; gtp binding; guanyl ribonucleotide binding; guanyl nucleotide binding; nucleoside-triphosphatase activity; rna binding; purine nucleotide binding; binding; hydrolase activity, acting on acid anhydrides, in phosphorus-containing anhydrides; hydrolase activity, acting on acid anhydrides; nucleic acid binding; hydrolase activity; catalytic activity; nucleotide binding
Process: macromolecule biosynthetic process; cellular macromolecule biosynthetic process; biosynthetic process; metabolic process; translational elongation

## References
PMID 14702039, PMID 15489334, PMID 19608861, PMID 16641997, PMID 11374907, PMID 11735030, PMID 19716793, PMID 15537906, PMID 17160893